Caption: Proposed biosynthetic pathway for compounds 1–5
Paper: Pseudallenes A and B, new sulfur-containing ovalicin sesquiterpenoid derivatives with antimicrobial activity from the deep-sea cold seep sediment-derived fungus Pseudallescheria boydii CS-793. Zhen Ying, et al. Beilstein J Org Chem. 2024;20(NA). PMC10910587, S1
Pathway figure: Pseudallenes A and B, new sulfur-containing ovalicin sesquiterpenoid derivatives with antimicrobial activity from the deep-sea cold seep sediment-derived fungus Pseudallescheria boydii CS-793
